Peroxisome proliferator-activated receptor gamma (gene PPARG, UniProt P37231, HMDBP02173, locus 3p25); also called Nuclear receptor subfamily 1 group C member 3, PPAR-gamma

Organism: Homo sapiens
Type: enzyme
Location: Cytoplasmic; Nucleus
General function: Involved in DNA binding
Specific function: Receptor that binds peroxisome proliferators such as hypolipidemic drugs and fatty acids. Once activated by a ligand, the receptor binds to a promoter element in the gene for acyl-CoA oxidase and activates its transcription. It therefore controls the peroxisomal beta-oxidation pathway of fatty acids. Key regulator of adipocyte differentiation and glucose homeostasis
Domains: Hormone_recep (PF00104), zf-C4 (PF00105), PPARgamma_N (PF12577)

Associated metabolites
Butyric acid (PMID 16927016); Arachidonic acid; Atorvastatin; Rosiglitazone; Palmityl-CoA; Heptadecanoyl CoA; Stearoyl-CoA; Eicosanoyl-CoA; Acetyl-CoA; Propionyl-CoA; Butyryl-CoA; Pentanoyl-CoA; Heptanoyl-CoA; Octanoyl-CoA; Nonanoyl-CoA; Decanoyl-CoA (n-C10:0CoA); Undecanoyl-CoA; Lauroyl-CoA; Tetracosanoyl-CoA; Crotonoyl-CoA; Glutaconyl-CoA; trans-2-Hexenoyl-CoA; (2E)-Octenoyl-CoA; (2E)-Decenoyl-CoA; (2E)-Tetradecenoyl-CoA; 3Z-dodecenoyl-CoA; (2E)-Dodecenoyl-CoA; Isobutyryl-CoA; 2-Methylhexanoyl-CoA; Isovaleryl-CoA; Pristanoyl-CoA; Tridecanoic acid; Myristic acid; Palmitic acid; Stearic acid; Arachidic acid; Heptadecanoic acid; Pentadecanoic acid; 2-Methylbutyryl-CoA; Acrylyl-CoA; (2E)-Hexadecenoyl-CoA; trans-Octadec-2-enoyl-CoA; Hexanoyl-CoA; Eicosapentaenoic acid (PMID 12055328, 16702329, 11552681, 17052999, 17610002); Mesalazine (PMID 15824083, 18544567, 18077625, 16939423); Nateglinide (PMID 17082235); Sulfasalazine (PMID 15824083, 18544567, 18077625, 16939423); Repaglinide (PMID 17082235); Telmisartan (PMID 19147680, 16938288, 18580862, 15617852, 15868121, 17691961, 16154710); Balsalazide (PMID 19708827, 20151072, 16939423, 18077625); Glipizide (PMID 17082235); Pioglitazone (PMID 11752352, 20018750, 15356026, 7768881, 9568680, 8576907); Mitiglinide (PMID 17082235); Bezafibrate (PMID 16168052)

Gene Ontology
Component: membrane-bounded organelle; organelle; intracellular membrane-bounded organelle; nucleus
Function: cation binding; metal ion binding; binding; transition metal ion binding; zinc ion binding; molecular transducer activity; signal transducer activity; nucleic acid binding; dna binding; receptor activity; ion binding; sequence-specific dna binding; sequence-specific dna binding transcription factor activity; steroid hormone receptor activity; ligand-dependent nuclear receptor activity
Process: biological regulation; regulation of biological process; regulation of metabolic process; regulation of macromolecule metabolic process; regulation of gene expression; regulation of transcription; regulation of transcription, dna-dependent

References
PMID 14702039, PMID 15489334, PMID 9744270, PMID 11698662, PMID 16641997, PMID 10681503, PMID 15047147, PMID 11971969, PMID 9065481, PMID 8702406, PMID 9144532, PMID 7787419, PMID 9356045, PMID 8706692, PMID 10851250, PMID 15687259, PMID 9813012, PMID 10882139, PMID 11587644, PMID 12672231, PMID 15258145, PMID 15056000, PMID 15974597, PMID 15976031, PMID 16919947, PMID 16451087, PMID 16640330, PMID 9425261, PMID 9753710, PMID 9806549, PMID 10407229, PMID 10523018, PMID 10394368, PMID 10622252, PMID 12453919, PMID 11788685, PMID 14569127, PMID 15356014, PMID 15562396, PMID 16842753